EC 1.14.13.233: 4-hydroxy-6-methylpretetramide 12a-monooxygenase

Class: Oxidoreductases (EC 1.-.-.-) > Acting on paired donors, with incorporation or reduction of molecular oxygen. The oxygen incorporated need not be derived from O2 (EC 1.14.-.-) > With NADH or NADPH as one donor, and incorporation of one atom of oxygen (EC 1.14.13.-)
Reaction catalysed:
- 4-hydroxy-6-methylpretetramide + NADPH + O2 = 4-dedimethylamino-4-oxo-anhydrotetracycline + NADP(+) + H2O
Rhea reactions: 4-hydroxy-6-methylpretetramide + NADPH + O2 = 4-dedimethylamino-4-oxo-anhydrotetracycline + NADP(+) + H2O (RHEA:50356)
Comments:
- The enzyme, characterized from the bacterium Streptomyces rimosus, participates in the biosynthesis of tetracycline antibiotics.
- The enzyme is bifunctional, and can also catalyze EC 1.14.13.232.
Cofactors recorded on its proteins: FAD (1)
Pathways recorded on its proteins:
- Antibiotic biosynthesis; oxytetracycline biosynthesis (1)

Swiss-Prot proteins (1 in 1 organisms):
- Streptomyces rimosus: oxyL (Q3S8Q4)
